# SC-41930
Type: synthetic organic

Targets:
1. BLT1 receptor [LTB4R] (antagonist; pKi 7.8; human; PMID 7786309)
2. BLT1 receptor [LTB4R] (antagonist; pIC50 6.1; human; PMID 7786309)